Rimbp3 (MGI:MGI:2685449)
GO-CAM causal activity model. Organism: Mus musculus.

Other statements:
- Rimbp3 (located in nucleus (part of testis)) [PMID 17662146]